EC 1.10.3.2: laccase (BRENDA) (part 22 of 24)
Reaction: 4 benzenediol +

Protein in Trametes sp. AH28-2: Q5I7J0 (two isozymes after induction by kraft lignin, laccase as forms 85% of total activity) [Xiao 2003]; induction in cellobiose-based culture medium, selective induction of isozyme B by 3,5-dihydroxytoluene [Xiao 2004]
Substrates and products in Trametes sp. AH28-2: 2,2'-azinobis(3-ethylbenzothiazoline-6-sulfonic acid) + O2 -> ? + H2O [Xiao 2003, Xiao 2004]; 2,6-dichlorophenol + O2 -> ? + H2O [Xiao 2003]; 2,6-dimethoxyphenol + O2 -> ? + H2O [Xiao 2003, Xiao 2004]; fluorene + O2 -> ? + H2O [Xiao 2003]; guaiacol + O2 -> ? + H2O [Xiao 2003, Xiao 2004]; syringaldazine + O2 -> ? [Xiao 2004]

Protein in Trametes hirsuta 72: strain 072, a lignolytic basidiomycete [Rebrikov 2006]; strain 072 [Stepanova 2009]
Substrates and products in Trametes hirsuta 72: eugenol + O2 -> ? [Rebrikov 2006]; guaiacol + O2 -> ? [Rebrikov 2006]; homovanillic acid + O2 -> ? [Rebrikov 2006]; hydroquinone + O2 -> ? [Rebrikov 2006]; pyrocatechol + O2 -> ? [Rebrikov 2006]; syringaldazine + O2 -> ? [Stepanova 2009]

Protein in Bacillus sp. (in: Bacteria) HR03: isolated from the Iranian microflora [Dalfard 2006]; studied in [Mohammadian 2010]; cotA (B9W2C5) [Rasekh 2014]
Substrates and products in Bacillus sp. (in: Bacteria) HR03: 2,6-dimethoxyphenol + O2 -> 3,3',5,5'-tetramethoxy-4-diphenoquinone + H2O [Dalfard 2006]; syringaldazine + O2 -> ? [Dalfard 2006, Mohammadian 2010]; 2,2'-azino-bis(3-ethylbenzthiazoline-6-sulfonic acid) + O2 -> ? [Mohammadian 2010]; 2,6-dimethoxyphenol + O2 -> ? [Mohammadian 2010]; 2,2'-azino-bis-(3-ethylbenzthiazoline-6-sulfonic acid) + O2 -> ? [Rasekh 2014]

Protein in Pleurotus eryngii var. ferulae: A9UC96, A9UC98, A9UCA0, A9UCA2 (A9UC96: lac1; i.e. Pleurotus eryngii var. ferulae, a species belonging to the Pleurotus eryngii complex, strain CF108, gene lac1; A9UC98: lac2; i.e. Pleurotus eryngii var. ferulae, a species belonging to the Pleurotus eryngii complex, strain CF108, gene lac2; A9UCA0: lac3; i.e. Pleurotus eryngii var. ferulae, a species belonging to the Pleurotus eryngii complex, strain CF108, gene lac3; A9UCA2: lac5; i.e. Pleurotus eryngii var. ferulae, a species belonging to the Pleurotus eryngii complex, strain CF108, gene lac5) [Punelli 2009]
Natural substrates and products in Pleurotus eryngii var. ferulae: the genes encoding the laccacse isozymes are differently regulated, overview [Punelli 2009]
Function in Pleurotus eryngii var. ferulae: physiological function (laccases are ligninolytic enzymes that play a role in the hostpathogen interaction in the first step of infection. Pleurotus ferulae is mostly pathogenic when colonizing the roots and stems of Ferula communis) [Punelli 2009]
Localisation in Pleurotus eryngii var. ferulae: extracellular [Punelli 2009]
Cloning in Pleurotus eryngii var. ferulae: gene lac1, genomic organization, and expression analysis in host roots, overview [Punelli 2009]; gene lac2, genomic organization, and expression analysis in host roots, overview [Punelli 2009]; gene lac3, genomic organization, and expression analysis in host roots, overview [Punelli 2009]; gene lac5, genomic organization, and expression analysis in host roots, overview [Punelli 2009]

Protein in Bacillus vallismortis fmb-103: studied in [Sun 2017]; S5MW00 [Guan 2018]
Substrates and products in Bacillus vallismortis fmb-103: 2,2'-azino-bis-(3-ethylbenzthiazoline-6-sulfonic acid) + O2 -> ? [Sun 2017]; Malachite green is efficiently degraded by recombinant laccase, especially in combination with mediators [Sun 2017]; syringaldazine + O2 -> ? [Sun 2017, Guan 2018]; 2,2'-azino-bis(3-ethylbenzothiazoline-6-sulfonic acid) + O2 -> ? [Guan 2018]; acetosyringone + O2 -> ? [Guan 2018]; Malachite Green + O2 -> ? [Guan 2018]

Protein in Thermus thermophilus SG0.5JP17-16: F6DF14 [Zhang 2021b]; studied in [BRENDA reference 765102]
Substrates and products in Thermus thermophilus SG0.5JP17-16: Congo Red + O2 -> ? (the enzyme decolorizes the azo dye) [Zhang 2021b]; guaiacol + O2 -> 6-methoxycyclohexa-2,4-dienone + H2O [Zhang 2021b]; Reactive Black B + O2 -> ? (the enzyme decolorizes the azo dye) [Zhang 2021b]; Reactive Black WNN + O2 -> ? (the enzyme decolorizes the azo dye) [Zhang 2021b]; Remazol Brilliant Blue R + O2 -> ? (the enzyme decolorizes the anthraquinone dye) [Zhang 2021b]; guaiacol + O2 -> ? [BRENDA reference 765102]

Protein in Polyporus versicolor: studied in [Hanna 1988, Taniguchi 1982, Bränden 1973]
Metals and ions in Polyporus versicolor: copper preparation of type II-depleted enzyme [Hanna 1988]; copper (temperature dependence of reduction potential) [Taniguchi 1982]
Inhibitors (-) in Polyporus versicolor: F- [Bränden 1973]
pH optimum in Polyporus versicolor: 4.5 [Taniguchi 1982]
Temperature range in Polyporus versicolor: temperature dependency of reduction potential [Taniguchi 1982]
Renaturation in Polyporus versicolor: reconstitution of Cu-depleted enzyme [Hanna 1988]

Protein in Peniophora sp.: studied in [Niku-Paavola 2004]
Source tissue in Peniophora sp.: culture supernatant (growth on glucose and soy meal medium, several isoforms) [Niku-Paavola 2004]
Subunits in Peniophora sp.: x * 63000, SDS-PAGE, main isoform [Niku-Paavola 2004]
Molecular weight in Peniophora sp.: 63000 Da (x * 63000, SDS-PAGE, main isoform) [Niku-Paavola 2004]
pI in Peniophora sp.: 4.2 (several isoforms) [Niku-Paavola 2004]
Thermal stability in Peniophora sp.: 60 °C (5 h, 50% residual activity) [Niku-Paavola 2004]; 70 °C (15 min, 50% residual activity) [Niku-Paavola 2004]

Protein in Phoma sp. UHH 5-1-03 / DSM 22425: lac1 (B3TLA6) (isolated from Saale river Germany) [Junghanns 2009]; isolated from surface water bodies [Junghanns 2008]
Natural substrates and products in Phoma sp. UHH 5-1-03 / DSM 22425: laccases are able to oxidize a variety of substrates, ranging from mono- and polyphenols over aminophenols, methoxyphenols and aromatic amines to polycyclic aromatic hydrocarbons and certain lignin moieties [Junghanns 2009]
Substrates and products in Phoma sp. UHH 5-1-03 / DSM 22425: 2,2'-azino-bis(3-ethylbenzthiazoline-6-sulfonic acid) + O2 -> ? [Junghanns 2009, Junghanns 2008]; 2,6-dimethoxyphenol + O2 -> ? [Junghanns 2009]; guaiacol + O2 -> ? [Junghanns 2009]; syringaldazine + O2 -> ? [Junghanns 2009]

Protein in Coniothyrium sp.: isolated from surface water bodies [Junghanns 2008]
Substrates and products in Coniothyrium sp.: 2,2'-azino-bis(3-ethylbenzthiazoline-6-sulfonic acid) + O2 -> ? [Junghanns 2008]
Activators (+) in Coniothyrium sp.: Cu2+ (activates, increases the enzyme activity best at 0.05 mM in the culture medium) [Junghanns 2008]
Specific activity in Coniothyrium sp.: 30-35 µmol/min/mg (native enzyme in optimized culture) [Junghanns 2008]
Source tissue in Coniothyrium sp.: optimization of liquid culture conditions for high enzyme expression rates, overview [Junghanns 2008]
pH optimum in Coniothyrium sp.: 4 (assay at) [Junghanns 2008]
Application in Coniothyrium sp.: laccases are versatile biocatalysts with various potential biotechnological applications, e.g. the treatment of industrial waste waters, the detoxification of environmental pollutants, or the functionalization of renewable polymeric materials [Junghanns 2008]

Protein in Pyrobaculum aerophilum: PAE1888 (Q8ZWA8) [Sakuraba 2011, Sakamoto 2015]
Thermal stability in Pyrobaculum aerophilum: 37 °C (30 days, the enzyme retains 80% of its activity) [Sakamoto 2015]
Crystal structure in Pyrobaculum aerophilum: crystallization of native and selenomethionyl enzyme is performed using the sitting-drop vapour-diffusion method, crystal structure is determined at a resolution of 2.0 A [Sakuraba 2011]
Cloning in Pyrobaculum aerophilum: expression in Escherichia coli [Sakuraba 2011]
Application in Pyrobaculum aerophilum: biofuel production (construction of a long-life biofuel cell using a hyperthermophilic enzyme. For the cathode, the multicopper oxidase from the hyperthermophilic archaeon Pyrobaculum aerophilum is used, which catalyzes a four-electron reduction, and, for the anode, the PQQ-dependent glucose dehydrogenase from Pyrobaculum aerophilum is used. When the enzymes are used as electrodes, oriented with carbon nanotubes in a highly organized manner, the maximum output is 0.011 mW at 0.2 V. This output can be maintained 70% after 14 days) [Sakamoto 2015]
Names used in Pyrobaculum aerophilum: McoP [Sakuraba 2011, Sakamoto 2015]; multicopper oxidase [Sakuraba 2011, Sakamoto 2015]

Protein in Trametes maxima: studied in [Smirnov 2001]
Substrates and products in Trametes maxima: overview substrates, kinetics and stoichiometry [Smirnov 2001]
KM in Trametes maxima: study on kinetics, stoichiometries [Smirnov 2001]
Post-translational modification in Trametes maxima: glycoprotein [Smirnov 2001]
Molecular weight in Trametes maxima: 57000 Da (gel filtration) [Smirnov 2001]
Thermal stability in Trametes maxima: 50 °C (half life 52 h) [Smirnov 2001]

Protein in Trichophyton rubrum LKY-7: growth on glucose-peptone medium [Jung 2002]
Substrates and products in Trichophyton rubrum LKY-7: 2,2'-azinobis(3-ethylbenzothiazoline-6-sulfonic acid) + O2 -> ? + H2O [Jung 2002]; 2,6-dimethoxyphenol + O2 -> ? + H2O (36% of activity with 2,2-azinobis(3-ethylbenzothiazoline-6-sulfonic acid)) [Jung 2002]; 4-methylcatechol + O2 -> ? + H2O (18% of activity with 2,2-azinobis(3-ethylbenzothiazoline-6-sulfonic acid)) [Jung 2002]; catechol + O2 -> ? + H2O (6.2% of activity with 2,2-azinobis(3-ethylbenzothiazoline-6-sulfonic acid)) [Jung 2002]; ferulic acid + O2 -> ? + H2O (9.4% of activity with 2,2-azinobis(3-ethylbenzothiazoline-6-sulfonic acid)) [Jung 2002]

Protein in Albifimbria verrucaria 24G-4: studied in [Sulistyaningdyah 2004]
Substrates and products in Albifimbria verrucaria 24G-4: 2,2'-azinobis(3-ethylbenzothiazoline-6-sulfonic acid) + O2 -> ? + H2O (53% of the activity with phenol) [Sulistyaningdyah 2004]; 2,4-dichlorophenol + 4-aminoantipyrine + O2 -> ? + H2O (80% of the activity with phenol) [Sulistyaningdyah 2004]; 2,6-dichlorophenol + 4-aminoantipyrine + O2 -> ? + H2O (49% of the activity with phenol) [Sulistyaningdyah 2004]; 2,6-dimethoxyphenol + 4-aminoantipyrine + O2 -> ? + H2O (3840% of the activity with phenol) [Sulistyaningdyah 2004]; 4-aminoantipyrine + phenol + O2 -> ? + H2O [Sulistyaningdyah 2004]

Protein in Trametes sp. Ha-1: studied in [Sulistyaningdyah 2004]
Substrates and products in Trametes sp. Ha-1: 2,2'-azinobis(3-ethylbenzothiazoline-6-sulfonic acid) + O2 -> ? + H2O (35% of the activity with phenol) [Sulistyaningdyah 2004]; 2,4-dichlorophenol + 4-aminoantipyrine + O2 -> ? + H2O (89% of the activity with phenol) [Sulistyaningdyah 2004]; 2,6-dichlorophenol + 4-aminoantipyrine + O2 -> ? + H2O (176% of the activity with phenol) [Sulistyaningdyah 2004]; 2,6-dimethoxyphenol + 4-aminoantipyrine + O2 -> ? + H2O (104% of the activity with phenol) [Sulistyaningdyah 2004]; 4-aminoantipyrine + phenol + O2 -> ? + H2O [Sulistyaningdyah 2004]

Protein in Lentinus tigrinus CBS 577.79: studied in [Quaratino 2007]
Substrates and products in Lentinus tigrinus CBS 577.79: 1-hydroxybenzotriazole + O2 -> ? [Quaratino 2007]; 2,2'-azinobis(3-ethylbenzothiazoline-6-sulfonic acid) + O2 -> ? [Quaratino 2007]; 2,2,6,6-tetramethylpiperidin-N-oxide radical + O2 -> ? [Quaratino 2007]; catechol + O2 -> ? [Quaratino 2007]; substrate specificity, overview [Quaratino 2007]

Protein in Pleurotus ostreatus D1: studied in [Pozdnyakova 2006]
Substrates and products in Pleurotus ostreatus D1: 2,2'-azinobis(3-ethylbenzothiazoline-6-sulfonic acid) + O2 -> ? [Pozdnyakova 2006]; 2,6-dimethoxyphenol + O2 -> 3,3',5,5'-tetramethoxy-4-diphenoquinone + H2O [Pozdnyakova 2006]; no activity with tyrosine and hydroquinone, the enzyme in absence of a mediator oxidizes anthracene to anthraquinone to 95% [Pozdnyakova 2006]; pyrocatechol + O2 -> ? [Pozdnyakova 2006]; syringaldazine + O2 -> ? [Pozdnyakova 2006]

Protein in Trametes sanguinea CCT-4518: studied in [Garcia 2007]
Natural substrates and products in Trametes sanguinea CCT-4518: laccase couples catalytic oxidation of lignin with the four electron reduction of oxygen, the final product is water without any harmful intermediate making laccase the best candidate for the environmentally benign bleaching process [Garcia 2007]
Substrates and products in Trametes sanguinea CCT-4518: 2,2'-azinobis(3-ethylbenzothiazoline-6-sulfonic acid) + O2 -> ? [Garcia 2007]; 2,6-dimethoxyphenol + O2 -> 3,3',5,5'-tetramethoxy-4-diphenoquinone + H2O (preferred substrate; product: i.e. coerulignone) [Garcia 2007]; substrate specificity, overview, no activity with tyrosine, phenol, vanillin, and gallic acid [Garcia 2007]; syringaldazine + O2 -> ? [Garcia 2007]

Protein in Fomes sclerodermeus BAFC 2752: two isozymes Lac I and Lac II [Papinutti 2006]
Substrates and products in Fomes sclerodermeus BAFC 2752: 2,2'-azinobis(3-ethylbenzothiazoline-6-sulfonic acid) + O2 -> ? [Papinutti 2006]; 2,6-dimethoxyphenol + O2 -> 3,3',5,5'-tetramethoxy-4-diphenoquinone + H2O (preferred substrate; product: i.e. coerulignone) [Papinutti 2006]; ferulic acid + O2 -> ? [Papinutti 2006]; vanillic acid + O2 -> ? [Papinutti 2006]; veratric acid + O2 -> ? [Papinutti 2006]

Protein in Phlebia radiata BP-11-2: isolated from forest soil [Kaneko 2009]
Substrates and products in Phlebia radiata BP-11-2: catechol + O2 -> ? [Kaneko 2009]; hydroquinone + O2 -> ? [Kaneko 2009]; the enzyme decolorizes fungal melanin and several other dye reagents, overview [Kaneko 2009]; pyrogallol + O2 -> ? [Kaneko 2009]; syringaldazine + O2 -> ? [Kaneko 2009]

Protein in Trametes hirsuta Ig-9 / CGMCC 2422: isolated from Mengshan Mountain in Shandong Province, China [Haibo 2009]
Substrates and products in Trametes hirsuta Ig-9 / CGMCC 2422: 1,3,5-trihydroxybenzene + O2 -> ? [Haibo 2009]; 2,6-dimethoxyphenol + O2 -> ? [Haibo 2009]; catechol + O2 -> ? [Haibo 2009]; guaiacol + O2 -> ? [Haibo 2009]; no activity with veratryl alcohol, phenol, and L-tyrosine, substrate specificity, overview [Haibo 2009]

Protein in Pleurotus ostreatus 10969: studied in [Liu 2009]
Substrates and products in Pleurotus ostreatus 10969: 2,2'-azino-bis(3-ethylbenzthiazoline-6-sulfonic acid) + O2 -> ? (best substrate) [Liu 2009]; 4-methyl catechol + O2 -> ? [Liu 2009]; catechol + O2 -> ? (low activity) [Liu 2009]; hydroquinone + O2 -> ? [Liu 2009]; no activity with ferulic acid and veratryl alcohol [Liu 2009]

Protein in Steccherinum ochraceum 1833: three laccase isoforms: laccases I, II and III [Chernykh 2008]
Substrates and products in Steccherinum ochraceum 1833: 2,6-dimethoxyphenol + O2 -> ? [Chernykh 2008]; catechol + O2 -> ? [Chernykh 2008]; coniferyl alcohol + O2 -> ? [Chernykh 2008]; isozyme laccase II shows a higher activity and wider substrate specificity compared to the other isozymes, overview [Chernykh 2008]; syringaldazine + O2 -> ? [Chernykh 2008]

Protein in Kitasatospora aureofaciens MTCC 7334: studied in [Niladevi 2008]
Substrates and products in Kitasatospora aureofaciens MTCC 7334: catechol + O2 -> ? [Niladevi 2008]; gallic acid + O2 -> ? [Niladevi 2008]; substrate specificity, no activity with L-tyrosine, overview [Niladevi 2008]; pyrogallol + O2 -> ? [Niladevi 2008]; syringaldazine + O2 -> ? [Niladevi 2008]

Protein in Kamptonema formosum: strains BDU40261 and BDU91041 [Palanisami 2009]
Natural substrates and products in Kamptonema formosum: poly R-478 + O2 -> ? (dye decolorization activity) [Palanisami 2009]
Substrates and products in Kamptonema formosum: 2,2'-azino-bis(3-ethylbenzthiazoline-6-sulfonic acid) + O2 -> ? [Palanisami 2009]
pH optimum in Kamptonema formosum: 4 (assay at, substrate 2,2'-azinobis(3-ethylbenzo-6-thiazolinesulfonic) acid) [Palanisami 2009]
Temperature optimum in Kamptonema formosum: 25 °C (assay at, substrate 2,2'-azinobis(3-ethylbenzo-6-thiazolinesulfonic) acid) [Palanisami 2009]
Names used in Kamptonema formosum: LAC [Palanisami 2009]

Protein in Leptolyngbya valderiana: strains BDU20041, BDU100601, and BDU140441 [Palanisami 2009]
Natural substrates and products in Leptolyngbya valderiana: poly R-478 + O2 -> ? (dye decolorization activity) [Palanisami 2009]
Substrates and products in Leptolyngbya valderiana: 2,2'-azino-bis(3-ethylbenzthiazoline-6-sulfonic acid) + O2 -> ? [Palanisami 2009]
pH optimum in Leptolyngbya valderiana: 4 (assay at, substrate 2,2'-azinobis(3-ethylbenzo-6-thiazolinesulfonic) acid) [Palanisami 2009]
Temperature optimum in Leptolyngbya valderiana: 25 °C (assay at, substrate 2,2'-azinobis(3-ethylbenzo-6-thiazolinesulfonic) acid) [Palanisami 2009]
Names used in Leptolyngbya valderiana: LAC [Palanisami 2009]

Protein in Oscillatoria subuliformis / Phormidium boryanum / Phormidium chlorinum / Phormidium tenue / Phormidium willei: studied in [Palanisami 2009]
Natural substrates and products in Oscillatoria subuliformis / Phormidium boryanum / Phormidium chlorinum / Phormidium tenue / Phormidium willei: poly R-478 + O2 -> ? (dye decolorization activity) [Palanisami 2009]
Substrates and products in Oscillatoria subuliformis / Phormidium boryanum / Phormidium chlorinum / Phormidium tenue / Phormidium willei: 2,2'-azino-bis(3-ethylbenzthiazoline-6-sulfonic acid) + O2 -> ? [Palanisami 2009]
pH optimum in Oscillatoria subuliformis / Phormidium boryanum / Phormidium chlorinum / Phormidium tenue / Phormidium willei: 4 (assay at, substrate 2,2'-azinobis(3-ethylbenzo-6-thiazolinesulfonic) acid) [Palanisami 2009]
Temperature optimum in Oscillatoria subuliformis / Phormidium boryanum / Phormidium chlorinum / Phormidium tenue / Phormidium willei: 25 °C (assay at, substrate 2,2'-azinobis(3-ethylbenzo-6-thiazolinesulfonic) acid) [Palanisami 2009]
Names used in Oscillatoria subuliformis / Phormidium boryanum / Phormidium chlorinum / Phormidium tenue / Phormidium willei: LAC [Palanisami 2009]

Protein in Pleurotus ostreatus 43 BIM F-306D: studied in [Pakhadnia 2009]
Substrates and products in Pleurotus ostreatus 43 BIM F-306D: 2,2'-azino-bis(3-ethylbenzthiazoline-6-sulfonic acid) + O2 -> ? [Pakhadnia 2009]; 2,6-dimethoxyphenol + O2 -> ? [Pakhadnia 2009]; guaiacol + O2 -> ? [Pakhadnia 2009]; the isolated enzyme from Pleurotus ostreatus mycelium has both bilirubin oxidase and laccase activities [Pakhadnia 2009]; syringaldazine + O2 -> ? [Pakhadnia 2009]

Protein in Fusarium solani MAS2: studied in [Wu 2010]
Substrates and products in Fusarium solani MAS2: 2,2'-azino-bis(3-ethylbenzthiazoline-6-sulfonic acid) + O2 -> ? [Wu 2010]; 2,6-dimethoxyphenol + O2 -> ? (best substrate) [Wu 2010]; catechol + O2 -> ? [Wu 2010]; guaiacol + O2 -> ? [Wu 2010]; syringaldazine + O2 -> ? [Wu 2010]

Protein in Lentinus brumalis ibrc05015: pblac1 (A3F8Z8) [Nakade 2010]
Substrates and products in Lentinus brumalis ibrc05015: 2,2'-azino-bis(3-ethylbenzthiazoline-6-sulfonic acid) + O2 -> ? [Nakade 2010]; 3,4-dihydroxy L-phenylalanine + O2 -> ? [Nakade 2010]; catechol + O2 -> ? [Nakade 2010]; Lac1 does not oxidize L-tyrosine [Nakade 2010]; Lac1 decolorizes 0.02% (v/v) Remazol Brilliant Blue R and Bromophenol Blue more than 90% in 100 min. Lac1 completely decolorizes 0.002% (v/v) in 100 min. Reactive Orange 16 and Poly R-478 are not decolorized by Lac1 alone. In addition, Lac1 decolorized a wide range of substrates, such as the carcinogen, Poly R-478, in the presence of violuric acid as mediator [Nakade 2010]

Protein in Trametes hirsuta VTT D-95443: Q02497 [Frasconi 2010]
Natural substrates and products in Trametes hirsuta VTT D-95443: 4 catechol + O2 -> 4 1,2-benzoquinone + 2 H2O [Frasconi 2010]
Substrates and products in Trametes hirsuta VTT D-95443: (2,2,6,6-tetramethyl-piperidine-N-oxyl) radical + O2 -> ? [Frasconi 2010]; 2,2'-azino-bis(3-ethylbenzthiazoline-6-sulfonic acid) + O2 -> ? [Frasconi 2010]; dopamine + O2 -> ? [Frasconi 2010]; ferrocyanide + O2 -> ? [Frasconi 2010]

Protein in Bacillus sp. (in: Bacteria) ADR: studied in [Telke 2011]
Substrates and products in Bacillus sp. (in: Bacteria) ADR: 2,6-dimethoxyphenol + O2 -> ? [Telke 2011]; guaiacol + O2 -> ? [Telke 2011]; hydroquinone + O2 -> ? [Telke 2011]; L-DOPA + O2 -> ? [Telke 2011]; no activity with 2,2'-azino-bis(3-ethylbenzthiazoline-6-sulfonic acid), syringaldazine, catechole, benzidine, 4-cresol, pyrogallol, caffeic acid and tyrosine. Decolorization of structurally different azo dyes using purified laccase: Methyl red, Reactive orange 16, Methyl orange, Sudan IV, Reactive red M5B, Direct brown MR, Reactive red 141, no decolorization of Congo red, Eriochrome black T, and Trypan blue [Telke 2011]

Protein in Trametes pubescens Cui 7571: collected from Chebaling Nature Reserve of Guangdong Province in China [Si 2013]
Substrates and products in Trametes pubescens Cui 7571: ferulic acid + O2 -> ? [Si 2013]; hydroquinone + O2 -> ? [Si 2013]; L-DOPA + O2 -> ? [Si 2013]; substrate specificity, overview. No activity with tyrosine. Dye decolorization capacity of an alkali-resistant and metal-tolerant laccase from Trametes pubescens, overview [Si 2013]; pyrogallol + O2 -> ? [Si 2013]

Protein in Bacillus pumilus DSM 27: gene cotA [Reiss 2011]
Substrates and products in Bacillus pumilus DSM 27: 2,2'-azino-bis(3-ethylbenzthiazoline-6-sulfonic acid) + O2 -> ? [Reiss 2011]; 2,6-dimethoxyphenol + O2 -> ? [Reiss 2011]; 3,4,5-trihydroxybenzoic acid + O2 -> ? [Reiss 2011]; 3,4-dihydroxybenzoic acid + O2 -> ? [Reiss 2011]; syringaldazine + O2 -> ? [Reiss 2011]

Protein in Trametes polyzona WR710-1: studied in [Chairin 2013]
Natural substrates and products in Trametes polyzona WR710-1: 4 catechol + O2 -> 4 1,2-benzoquinone + 2 H2O [Chairin 2013]
Substrates and products in Trametes polyzona WR710-1: 2,2'-azino-bis(3-ethylbenzthiazoline-6-sulfonic acid) + O2 -> ? [Chairin 2013]; 2,6-dimethoxyphenol + O2 -> ? [Chairin 2013]; guaiacol + O2 -> ? [Chairin 2013]; L-DOPA + O2 -> ? [Chairin 2013]

Protein in Mycothermus thermophilus ST26: isolated from locally prepared compost in the north of Tunisia [Ben Younes 2011]
Substrates and products in Mycothermus thermophilus ST26: 2,6-dimethoxyphenol + O2 -> ? [Ben Younes 2011]; guaiacol + O2 -> ? [Ben Younes 2011]; hydroquinone + O2 -> ? [Ben Younes 2011]; substrate specificity of purified enzyme, overview. No activity with ferulic acid [Ben Younes 2011]; pyrogallol + O2 -> ? [Ben Younes 2011]

References:
[Hanna 1988] Hanna, P.M.; McMillin, D.R.; Pasenkiewicz-Gierula, M.; Antholine, W.E.; Reinhammar, B. Type 2-depleted fungal laccase (1988), Biochem. J., 253, 561-568.
[Taniguchi 1982] Taniguchi, V.T.; Malmström, B.G.; Anson, F.C.; Gray, H.B. Temperature dependence of the reduction potential of the blue copper in fungal laccase (1982), Proc. Natl. Acad. Sci. USA, 79, 3387-3389.
[Bränden 1973] Bränden, R.; Malmström, B.G.; Vänngard, T. The effect of fluoride on the spectral and catalytic properties of the three copper-containing oxidases (1973), Eur. J. Biochem., 36, 195-200.
[Smirnov 2001] Smirnov, S.A.; Koroleva, O.V.; Gavrilova, V.P.; Belova, A.B.; Klyachko, N.L. Laccases from Basidiomycetes: Physicochemical characteristics and substrate specificity towards methoxyphenolic compounds (2001), Biochemistry (Moscow), 66, 774-779.
[Xiao 2003] Xiao, Y.Z.; Tu, X.M.; Wang, J.; Zhang, M.; Cheng, Q.; Zeng, W.Y.; Shi, Y.Y. Purification, molecular characterization and reactivity with aromatic compounds of a laccase from basidiomycete Trametes sp. strain AH28-2 (2003), Appl. Microbiol. Biotechnol., 60, 700-707.
[Jung 2002] Jung, H.; Xu, F.; Li, K. Purification and characterization of laccase from wood-degrading fungus Trichophyton rubrum LKY-7 (2002), Enzyme Microb. Technol., 30, 161-168.
[Niku-Paavola 2004] Niku-Paavola, M.L.; Fagerstrom, R.; Kruus, K.; Viikari, L. Thermostable laccases produced by a white-rot fungus from Peniophora species (2004), Enzyme Microb. Technol., 35, 100-102.
[Sulistyaningdyah 2004] Sulistyaningdyah, W.T.; Ogawa, J.; Tanaka, H.; Maeda, C.; Shimizu, S. Characterization of alkaliphilic laccase activity in the culture supernatant of Myrothecium verrucaria 24G-4 in comparison with bilirubin oxidase (2004), FEMS Microbiol. Lett., 230, 209-214.
[Xiao 2004] Xiao, Y.Z.; Chen, Q.; Hang, J.; Shi, Y.Y.; Wu, J.; Hong, Y.Z.; Wang, Y.P. Selective induction, purification and characterization of a laccase isozyme from the basidiomycete Trametes sp. AH28-2 (2004), Mycologia, 96, 26-35.
[Quaratino 2007] Quaratino, D.; Federici, F.; Petruccioli, M.; Fenice, M.; D'Annibale, A. Production, purification and partial characterisation of a novel laccase from the white-rot fungus Panus tigrinus CBS 577.79 (2007), Antonie van Leeuwenhoek, 91, 57-69.
[Pozdnyakova 2006] Pozdnyakova, N.N.; Turkovskaya, O.V.; Yudina, E.N.; Rodakiewicz-Nowak, Y. Yellow laccase from the fungus Pleurotus ostreatus D1: purification and characterization (2006), Appl. Biochem. Microbiol., 42, 56-61.
[Rebrikov 2006] Rebrikov, D.N.; Stepanova, E.V.; Koroleva, O.V.; Budarina, Z.I.; Zakharova, M.V.; Yurkova, T.V.; Solonin, A.S.; Belova, O.V.; Pozhidaeva, Z.A.; Leontevsky, A.A. Laccase of the lignolytic fungus Trametes hirsuta: purification and characterization of the enzyme, and cloning and primary structure of the gene (2006), Appl. Biochem. Microbiol., 42, 564-572.
[Garcia 2007] Garcia, T.A.; Santiago, M.F.; Ulhoa, C.J. Studies on the Pycnoporus sanguineus CCT-4518 laccase purified by hydrophobic interaction chromatography (2007), Appl. Microbiol. Biotechnol., 75, 311-318.
[Dalfard 2006] Dalfard, A.B.; Khajeh, K.; Soudi, M.R.; Naderi-Manesh, H.; Ranjbar, B.; Sajedi, R.H. Isolation and biochemical characterization of laccase and tyrosinase activities in a novel melanogenic soil bacterium (2006), Enzyme Microb. Technol., 39, 1409-1416.
[Papinutti 2006] Papinutti, L.; Martinez, M.J. Production and characterization of laccase and manganese peroxidase from the ligninolytic fungus Fomes sclerodermeus (2006), J. Chem. Technol. Biotechnol., 81, 1064-1070.
[Junghanns 2009] Junghanns, C.; Pecyna, M.J.; Boehm, D.; Jehmlich, N.; Martin, C.; von Bergen, M.; Schauer, F.; Hofrichter, M.; Schlosser, D. Biochemical and molecular genetic characterisation of a novel laccase produced by the aquatic ascomycete Phoma sp. UHH 5-1-03 (2009), Appl. Microbiol. Biotechnol., 84, 1095-1105.
[Stepanova 2009] Stepanova, E.V.; Fedorova, T.V.; Sorokina, O.N.; Volkov, V.V.; Koroleva, O.V.; Dembo, A.T. Effect of solvent phase transitions on enzymatic activity and structure of laccase from Coriolus hirsutus (2009), Biochemistry (Moscow), 74, 385-392.
[Kaneko 2009] Kaneko, S.; Cheng, M.; Murai, H.; Takenaka, S.; Murakami, S.; Aoki, K. Purification and characterization of an extracellular laccase from Phlebia radiata strain BP-11-2 that decolorizes fungal melanin (2009), Biosci. Biotechnol. Biochem., 73, 939-942.
[Haibo 2009] Haibo, Z.; Yinglong, Z.; Feng, H.; Peiji, G.; Jiachuan, C. Purification and characterization of a thermostable laccase with unique oxidative characteristics from Trametes hirsuta (2009), Biotechnol. Lett., 31, 837-843.
[Junghanns 2008] Junghanns, C.; Parra, R.; Keshavarz, T.; Schlosser, D. Towards higher laccase activities produced by aquatic ascomycetous fungi through combination of elicitors and an alternative substrate (2008), Eng. Life Sci., 8, 277-285.
[Liu 2009] Liu, L.; Lin, Z.; Zheng, T.; Lin, L.; Zheng, C.; Lin, Z.; Wang, S.; Wang, Z. Fermentation optimization and characterization of the laccase from Pleurotus ostreatus strain 10969 (2009), Enzyme Microb. Technol., 44, 426-433.
[Chernykh 2008] Chernykh, A.; Myasoedova, N.; Kolomytseva, M.; Ferraroni, M.; Briganti, F.; Scozzafava, A.; Golovleva, L. Laccase isoforms with unusual properties from the basidiomycete Steccherinum ochraceum strain 1833 (2008), J. Appl. Microbiol., 105, 2065-2075.
[Punelli 2009] Punelli, F.; Reverberi, M.; Porretta, D.; Nogarotto, S.; Fabbri, A.A.; Fanelli, C.; Urbanelli, S. Molecular characterization and enzymatic activity of laccases in two Pleurotus spp. with different pathogenic behaviour (2009), Mycol. Res., 113, 381-387.
[Niladevi 2008] Niladevi, K.; Jacob, N.; Prema, P. Evidence for a halotolerant-alkaline laccase in Streptomyces psammoticus: Purification and characterization (2008), Process Biochem., 43, 654-660.
[Palanisami 2009] Palanisami, S.; Saha, S.; Lakshmanan, U. Laccase and polyphenol oxidase activities of marine cyanobacteria: a study with Poly R-478 decolourization (2009), World J. Microbiol. Biotechnol., 2009, 1-7.
[Pakhadnia 2009] Pakhadnia, Y.G.; Malinouski, N.I.; Lapko, A.G. Purification and characteristics of an enzyme with both bilirubin oxidase and laccase activities from mycelium of the basidiomycete Pleurotus ostreatus (2009), Biochemistry (Moscow), 74, 1027-1034.
[Wu 2010] Wu, Y.R.; Luo, Z.H.; Kwok-Kei Chow, R.; Vrijmoed, L.L. Purification and characterization of an extracellular laccase from the anthracene-degrading fungus Fusarium solani MAS2 (2010), Biores. Technol., 101, 9772-9777.
[Nakade 2010] Nakade, K.; Nakagawa, Y.; Yano, A.; Sato, T.; Sakamoto, Y. Characterization of an extracellular laccase, PbLac1, purified from Polyporus brumalis (2010), Fungal Biol., 114, 609-618.
[Mohammadian 2010] Mohammadian, M.; Fathi-Roudsari, M.; Mollania, N.; Badoei-Dalfard, A.; Khajeh, K. Enhanced expression of a recombinant bacterial laccase at low temperature and microaerobic conditions: purification and biochemical characterization (2010), J. Ind. Microbiol. Biotechnol., 37, 863-869.
[Frasconi 2010] Frasconi, M.; Favero, G.; Boer, H.; Koivula, A.; Mazzei, F. Kinetic and biochemical properties of high and low redox potential laccases from fungal and plant origin (2010), Biochim. Biophys. Acta, 1804, 899-908.
[Telke 2011] Telke, A.A.; Ghodake, G.S.; Kalyani, D.C.; Dhanve, R.S.; Govindwar, S.P. Biochemical characteristics of a textile dye degrading extracellular laccase from a Bacillus sp. ADR (2011), Biores. Technol., 102, 1752-1756.
[Si 2013] Si, J.; Peng, F.; Cui, B. Purification, biochemical characterization and dye decolorization capacity of an alkali-resistant and metal-tolerant laccase from Trametes pubescens (2013), Biores. Technol., 128, 49-57.
[Reiss 2011] Reiss, R.; Ihssen, J.; Thoeny-Meyer, L. Bacillus pumilus laccase: a heat stable enzyme with a wide substrate spectrum (2011), BMC Biotechnol., 11, 9-9.
[Chairin 2013] Chairin, T.; Nitheranont, T.; Watanabe, A.; Asada, Y.; Khanongnuch, C.; Lumyong, S. Purification and characterization of the extracellular laccase produced by Trametes polyzona WR710-1 under solid-state fermentation (2013), J. Basic Microbiol., 54, 35-43.
[Ben Younes 2011] Ben Younes, S.; Sayadi, S. Purification and characterization of a novel trimeric and thermotolerant laccase produced from the ascomycete Scytalidium thermophilum strain (2011), J. Mol. Catal. B, 73, 35-42.
[Sakuraba 2011] Sakuraba, H.; Koga, K.; Yoneda, K.; Kashima, Y.; Ohshima, T. Structure of a multicopper oxidase from the hyperthermophilic archaeon Pyrobaculum aerophilum (2011), Acta Crystallogr. Sect. F, 67, 753-757.
[Sakamoto 2015] Sakamoto, H.; Uchii, T.; Yamaguchi, K.; Koto, A.; Takamura, E.; Satomura, T.; Sakuraba, H.; Ohshima, T.; Suye, S. Construction of a biocathode using the multicopper oxidase from the hyperthermophilic archaeon, Pyrobaculum aerophilum: towards a long-life biobattery (2015), Biotechnol. Lett., 37, 1399-1404.
[Rasekh 2014] Rasekh, B.; Khajeh, K.; Ranjbar, B.; Mollania, N.; Almasinia, B.; Tirandaz, H. Protein engineering of laccase to enhance its activity and stability in the presence of organic solvents (2014), Eng. Life Sci., 14, 442-448 .
[Sun 2017] Sun, J.; Zheng, M.; Lu, Z.; Lu, F.; Zhang, C. Heterologous production of a temperature and pH-stable laccase from Bacillus vallismortis fmb-103 in Escherichia coli and its application (2017), Process Biochem., 55, 77-84 .
[Zhang 2021b] Zhang, Y.; Dai, Z.; Zhang, S.; Yang, X. The catalytic properties of Thermus thermophilus SG0.5JP17-16 laccase were regulated by the conformational dynamics of pocket loop 6 (2021), Biochim. Biophys. Acta Gen. Subj., 1865, 129872 .
[Guan 2018] Guan, Z.B.; Luo, Q.; Wang, H.R.; Chen, Y.; Liao, X.R. Bacterial laccases promising biological green tools for industrial applications (2018), Cell. Mol. Life Sci., 75, 3569-3592 .
[BRENDA reference 765102] BRENDA reference 765102